Pathway figure: Biosynthesis of glycine betaine (GB) in plants
Paper: Deciphering the role of glycine betaine in enhancing plant performance and defense mechanisms against environmental stresses. Farwa Basit, et al. Front Plant Sci. 2025;16(NA). PMC12325374, F1

Caption: Biosynthesis of glycine betaine (GB) in plants. GB is synthesized from choline in two steps: choline is first converted to betaine aldehyde by choline monooxygenase (CMO), and then betaine aldehyde is further converted to GB by betaine aldehyde dehydrogenase (BADH). This pathway is crucial for stress tolerance, as GB stabilizes cellular structures under abiotic stress conditions. 2Fdred, 2Fe-ferredoxin reductase; 2Fdox, 2Fe-ferredoxin oxidized
